2-deoxy-D-ribose 1-phosphate degradation in Carboxydothermus hydrogenoformans (strain ATCC BAA-161 / DSM 6008 / Z-2901)

Class: Carbohydrate degradation

Sub-pathway: D-glyceraldehyde 3-phosphate and acetaldehyde from 2-deoxy-alpha-D-ribose 1-phosphate
Step 1 of 2: Phosphopentomutase, gene deoB (CHY_1963), UniProt Q3AAQ2, EC 5.4.2.7
  2-deoxy-alpha-D-ribose 1-phosphate = 2-deoxy-D-ribose 5-phosphate [RHEA:27658]
  alpha-D-ribose 1-phosphate = D-ribose 5-phosphate [RHEA:18793]
  Cofactors: Mn(2+)
  Location: Cytoplasm
  Function: Isomerase that catalyzes the conversion of deoxy-ribose 1-phosphate (dRib-1-P) and ribose 1-phosphate (Rib-1-P) to deoxy-ribose 5-phosphate (dRib-5-P) and ribose 5-phosphate (Rib-5-P), respectively.
  Evidence for the pathway: by sequence model
Step 2 of 2: Deoxyribose-phosphate aldolase, gene deoC (CHY_1552), UniProt Q3ABV0, EC 4.1.2.4
  2-deoxy-D-ribose 5-phosphate = D-glyceraldehyde 3-phosphate + acetaldehyde [RHEA:12821]
  Location: Cytoplasm
  Evidence for the pathway: by sequence model
